5ht gprotein
Organism: Homo sapiens
Source: HGNC, functional category of intercellular communication
Parent category: receptor

Members (12):
1. HTR1A, HTR1B, HTR1D, HTR1E, HTR1F, HTR2A, HTR2B, HTR2C, HTR4, HTR5A, HTR6, HTR7